Automatic matches of the figure's words to Homo sapiens gene names (unchecked): SP1, ZEB1, PTEN, CDH1, CDH2

Caption: Mechanisms by which DHM inhibits tumour cell invasion and metastasis. The numbers in the figure indicate the following: (1) DHM inhibits metastasis via the NF-κB pathway. (2) DHM suppresses tumour cell invasion by regulating the Snail pathway. (3) DHM regulates tumour cell invasion and metastasis through the TNF-α/p38MAPK/MMP-2 signalling pathway. (4) DHM inhibits the phosphorylation of p38, ERK1/2 and JNK and decreases the levels of MMP proteins, thereby inhibiting tumour cell migration and invasion. (5) DHM inhibits tumour cell migration and invasion by regulating miR-21. DHM, dihydromyricetin
Paper: Multiple molecular and cellular mechanisms of the antitumour effect of dihydromyricetin (Review). Tian Xia, et al. Biomed Rep. 2024 May;20(5). PMC11019658, F3
Pathway figure: Mechanisms by which DHM inhibits tumour cell invasion and metastasis
